Organism: Homo sapiens

Regulation collected from pathway and interaction resources:
1. Signalling regulators without a cited paper, each activates [this complex]: CKS1B [KEGG-MEDICUS]

Intercellular roles and location: intracellular

Target: CUL1+RBX1+SKP1+SKP2
Identifier: complex of P62877_P63208_Q13309_Q13616